# Triaziquone (INN)
KEGG drug D07254

Properties:
  Formula: C12H13N3O2
  Exact mass: 231.1008
  Mol weight: 231.25

Efficacy:
  Antineoplastic, Alkylating agent

Targets:
  DNA

Class:
  Antineoplastic
  DG01677  Alkylating agent
  DG01723  Ethylene imine

Classification:
  Anatomical Therapeutic Chemical (ATC) classification > L ANTINEOPLASTIC AND IMMUNOMODULATING AGENTS > L01 ANTINEOPLASTIC AGENTS > L01A ALKYLATING AGENTS > L01AC Ethylene imines > L01AC02 Triaziquone
  Drug groups > Antineoplastic > DG01677  Alkylating agent > DG01723  Ethylene imine

Comment:
  Same as: C19542
  ATC code: L01AC02

Cross-references:
  CAS: 68-76-8
  PubChem: 51091592
  ChEBI: 27090
  LigandBox: D07254
  NIKKAJI: J2.368J
